EC 4.3.3.1: 3-ketovalidoxylamine C-N-lyase (BRENDA)
Reaction: 4-nitrophenyl-3-ketovalidamine = 4-nitroaniline + 5-D-(5/6)-5-C-(hydroxymethyl)-2,6-dihydroxycyclohex-2-en-1-one
Class: Lyases > Carbon-nitrogen lyases > Amine-lyases
Synonyms: 3-ketovalidoxylamine A C-N lyase, 3-ketovalidoxylamine A C-N-lyase, 3-ketovalidoxylamine C-N-lyase, lyase, 3-ketovalidoxylamine A C-N-, p-nitrophenyl-3-ketovalidamine p-nitroaniline lyase

Asano, N.; Takeuchi, M.; Ninomiya, K.;Kameda, Y.; Matsui, K. Microbial degradation of validamycin A by Flavobacterium saccharophilum. Enzymatic cleavage of C-N linkage in validoxylamine A (1984), J. Antibiot., 37, 859-867.
Organisms: Flavobacterium saccharophilum
Substrates and products: N-4-nitrophenyl-3-ketovalidamine -> 4-nitroaniline + 5-D-(5/6)-5-C-(hydroxymethyl)-2,6-dihydroxy-2-cyclohexen-1-one (synthetic model compound); N-4-nitrophenyl-3-ketovalienamine -> 4-nitroaniline + ? (synthetic model compound)
Localisation: membrane

Takeuchi, M.; Asano, N.; Kameda, Y.; Matsui, K. Purification and properties of 3-ketovalidoxylamine A C-N lyase from Flavobacterium saccharophilum (1985), J. Biochem., 98, 1631-1638.
Organisms: Flavobacterium saccharophilum
Substrates and products: the enzyme has C-O-lyase activity; no substrates are O-4-nitrophenyl-beta-D-3-ketoglucoside, N-4-nitrophenylvalidamine, N-4-nitrophenyl-1-epi-3-ketovalidamine, O-4-nitrophenyl-alpha-D-glucoside; no substrates are N-4-nitrophenylvalienamine, O-4-nitrophenyl-beta-D-glucoside; N-4-nitrophenyl-3-ketovalidamine -> 4-nitroaniline + 5-D-(5/6)-5-C-(hydroxymethyl)-2,6-dihydroxy-2-cyclohexen-1-one (synthetic model compound); N-4-nitrophenyl-3-ketovalienamine -> 4-nitroaniline + ? (synthetic model compound); O-4-nitrophenyl-alpha-D-3-ketoglucoside -> 4-nitrophenol + 1,5-anhydro-D-erythro-hex-1-en-3-ulose (synthetic model compound); O-4-nitrophenyl-alpha-D-3-ketoglucoside -> 4-nitrophenol + 1,5-anhydro-D-erythro-hex-1-en-3-ulose (best substrate, C-O-lyase reaction)
Metals and ions: Ca2+ (requirement); Ca2+ (positive cooperative interaction, maximal activation at 0.003 mM, kinetics)
Inhibitors (-): Co2+ (at 1 mM, 37.4% inhibition); Cu2+ (at 1 mM, 13.5% inhibition); EDTA (i.e. ethylenediamine tetra acetic acid, at 1 mM, 37°C, for 20 min., 100% inhibition, Ca2+ reverses, not Mg2+); EGTA (Ca2+ reverses; i.e. ethyleneglycol bis(beta-aminoethylether)-N,N'-tetraacetic acid, at 1 mM, 37°C, for 20 min., 100% inhibition); La3+ (at 1 mM, 97.4% inhibition); Mn2+ (at 1 mM, 92.8% inhibition); at 1 mM, 37°C, for 20 min., no inhibited by p-chloromercuribenzoate and Mg2+, insignificant inhibition by Hg2+; Sr2+ (at 1 mM, 69.0% inhibition); Zn2+ (at 1 mM, 55.5% inhibition)
KM: 0.24 mM for N-4-nitrophenyl-3-ketovalidamine (pH 8, 37°C); 0.5 mM for p-nitrophenyl-alpha-D-3-ketoglucoside (pH 7, 37°C); 2.5 mM for N-4-Nitrophenyl-3-ketovalienamine (pH 7, 37°C)
Specific activity: 10.73 µmol/min/mg
Localisation: membrane; soluble
Subunits: monomer (1 * 36000, SDS-PAGE)
Molecular weight: 36000 Da (gel filtration)
pH optimum: 9
pH range: 5-11 (no activity below pH 5 and above pH 11)
Temperature optimum: 40 °C
Stability: glycerol stabilizes
Storage: 4°C, in 0.05 M phosphate buffer, pH 7, 60% loss of activity within 2 weeks, 2 weeks stable in the presence of 10% glycerol
Purification: from soluble fraction, by ammonium sulfate fractionation, column chromatography on CM cellulose and gel filtration on Sephacryl S-200

Takeuchi, M.; Asano, N.; Kameda, Y.; Matsui, K. Chemical modification by diethylpyrocarbonate of an essential histidine residue in 3-ketovalidoxylamine A C-N lyase (1986), J. Biochem., 99, 1571-1577.
Organisms: Flavobacterium saccharophilum
Substrates and products: methyl-alpha-D-3-ketoglucoside + ? -> ?; no substrates are O-4-nitrophenyl-beta-D-3-ketoglucoside, N-4-nitrophenylvalidamine, N-4-nitrophenyl-1-epi-3-ketovalidamine, O-4-nitrophenyl-alpha-D-glucoside; no substrate is methyl-alpha-D-glucoside; N-4-nitrophenyl-3-ketovalidamine -> 4-nitroaniline + 5-D-(5/6)-5-C-(hydroxymethyl)-2,6-dihydroxy-2-cyclohexen-1-one; O-4-nitrophenyl-alpha-D-3-ketoglucoside -> 4-nitrophenol + 1,5-anhydro-D-erythro-hex-1-en-3-ulose
Metals and ions: Ca2+ (requirement)
Inhibitors (-): diethyldicarbonate (modification of histidine residues, pH-dependent, hydroxylamine restores, substrates protect, no protection by 4-nitrophenyl-3-keto-1-epivalidamine, 4-nitrophenyl-beta-D-3-ketoglucoside, 4-nitrophenylvalidamine, 4-nitrophenyl-alpha-D-glucoside, methyl-alpha-D-glucoside, EGTA or CaCl2)
Ki: 0.23 mM for diethyldicarbonate (pH 6.0, in ethanol, second order kinetics)
Molecular weight: amino acid composition; 36000 Da

Takeuchi, M.; Asano, N.; Kameda, Y.; Matsui, K. Fluorometric studies on the role of calcium in substrate binding to 3-ketovalidoxylamine A C-N lyase (1988), Chem. Pharm. Bull., 36, 3540-3545.
Organisms: Flavobacterium saccharophilum
Substrates and products: methyl-alpha-D-3-ketoglucoside + ? -> ?; the enzyme has C-O-lyase activity
Inhibitors (-): EGTA (Ca2+ reverses)

Takeuchi, M.; Neyazaki, K.; Matsui, K. Chemical modification by 2,4,6-trinitrobenzenesulfonic acid (TNBS) of an essential amino group in 3-ketovalidoxylamine A C-N lyase (1990), Chem. Pharm. Bull., 38, 1419-1420.
Organisms: Flavobacterium saccharophilum
Substrates and products: N-4-nitrophenyl-3-ketovalidamine -> 4-nitroaniline + 5-D-(5/6)-5-C-(hydroxymethyl)-2,6-dihydroxy-2-cyclohexen-1-one; O-4-nitrophenyl-alpha-D-3-ketoglucoside -> 4-nitrophenol + 1,5-anhydro-D-erythro-hex-1-en-3-ulose (best substrate, C-O-lyase reaction)
Inhibitors (-): 2,4,6-Trinitrobenzenesulfonic acid (modification of amino group, 4-nitrophenyl-3-ketovalidamine protect, no protection by 4-nitrophenylvalidamine)
Ki: 0.006 mM for 2,4,6-Trinitrobenzenesulfonic acid (pH 9.5, 30°C, 10% glycerol, second order kinetics)
KM: 0.24 mM for N-4-nitrophenyl-3-ketovalidamine (pH 8, 37°C)
Molecular weight: 36000 Da
pH optimum: 9

Zhang, J.F.; Zheng, Y.G.; Liu, Z.Q.; Shen, Y.C. Preparation of 3-ketovalidoxylamine A C-N lyase substrate: N-p-nitrophenyl-3-ketovalidamine by Stenotrophomonas maltrophilia CCTCC M 204024 (2007), Appl. Microbiol. Biotechnol., 73, 1275-1281.
Organisms: Stenotrophomonas maltophilia
Natural substrates and products: 4-nitrophenyl-3-ketovalidamine -> 4-nitroaniline + 5-D-(5/6)-5-C-(hydroxymethyl)-2,6-dihydroxycyclohex-2-en-1-one
Application: medicine (3-ketovalidoxylamine C-N-lyase is one of three key enzymes in the production of valienamine, which is a potent glucosidase inhibitor from validamycin A. Increasing incidence of diabetes has focused attention on glucosidase inhibitors.)
Names used: 3-ketovalidoxylamine A C-N-lyase; 3-ketovalidoxylamine C-N-lyase

Zhang, J.; Zheng, Y.; Shen, Y. Study on optimal production of 3-ketovalidoxylamine A C-N lyase and glucoside 3-dehydrogenase by a newly isolated Stenotrophomonas maltrophilia (2009), Afr. J. Biotechnol., 8, 5482-5488.
Organisms: Stenotrophomonas maltophilia
Substrates and products: 4-nitrophenyl-3-keto-validamine -> 4-nitroaniline + ? (assay at pH 7.0, 40°C)
Specific activity: 0.00626 µmol/min/mg
pH optimum: 7 (assay at)
Temperature optimum: 40 °C (assay at)
Names used: 3-ketovalidoxylamine A C-N lyase

Zhang, J.F.; Zheng, Y.G.; Shen, Y.C. Purification and Characterization of 3-Ketovalidoxylamine A C-N Lyase Produced by Stenotrophomonas maltrophilia (2010), Appl. Biochem. Biotechnol., 162, 966-74.
Organisms: Stenotrophomonas maltophilia
Substrates and products: 4-nitrophenyl-3-ketovalidamine -> 4-nitroaniline + ? (assay at pH 7.0)
Metals and ions: Ca2+ (promoting, reverses complete enzyme inhibition by EDTA); Zn2+ (inhibitor)
Inhibitors (-): 2,2',2'',2'''-(1,2-ethanediyldinitrilo)tetraacetic acid; 4-nitroaniline (inhibition at low concentration); Zn2+
KM: 0.14 mM for 4-nitrophenyl-3-ketovalidamine
Specific activity: 13.94 µmol/min/mg (after complete purification)
Molecular weight: 34000 Da (SDS-PAGE)
pH optimum: 7
Temperature optimum: 40 °C
pI: 7 (precast gel)
pH stability: 7-10.5
Thermal stability: enzyme sensitive to heat
Purification: 367.5fold by column chromatography
Names used: 3-ketovalidoxylamine A C-N lyase

Kim, J.; Joo, J.; Kim, S.; Yoo, Y. Gene cloning and expression of a 3-ketovalidoxylamine C-N-lyase from Flavobacterium saccharophilum IFO 13984 (2011), Biotechnol. Bioprocess Eng., 16, 366-373.
Organisms: Flavobacterium saccharophilum, Flavobacterium saccharophilum IFO 13984
Substrates and products: 3-ketovalidoxylamine A -> (1S,2S,3R,6S)-6-amino-4-(hydroxymethyl)cyclohex-4-ene-1,2,3-triol + (5R,6R)-2,6-dihydroxy-5-(hydroxymethyl)cyclohex-2-en-1-one (product: i.e. valienamine) [Flavobacterium saccharophilum, Flavobacterium saccharophilum IFO 13984]; 3-ketovalidoxylamine A -> (6R)-2,6-dihydroxy-5-(hydroxymethyl)cyclohexa-2,4-dien-1-one + (1R,2S,3S,4R,6R)-4-amino-6-(hydroxymethyl)cyclohexane-1,2,3-triol (product: i.e. validamine) [Flavobacterium saccharophilum, Flavobacterium saccharophilum IFO 13984]
Post-translational modification: proteolytic modification (putative N-terminal signal peptide, cleavage site is predicted between position 29 and 30) [Flavobacterium saccharophilum]
Subunits: x * 40878, calculated, x * 40000, SDS-PAGE [Flavobacterium saccharophilum]
Molecular weight: 40000 Da (x * 40878, calculated, x * 40000, SDS-PAGE) [Flavobacterium saccharophilum]; 40878 Da (x * 40878, calculated, x * 40000, SDS-PAGE) [Flavobacterium saccharophilum]
Cloning: expression in Escherichia coli [Flavobacterium saccharophilum]